Pathway figure: ErbB-dependent regulation of mGluRI
Paper: Insights on the Functional Interaction between Group 1 Metabotropic Glutamate Receptors (mGluRI) and ErbB Receptors. Ada Ledonne, et al. Int J Mol Sci. 2020 Nov;21(21):7913. PMC7662933, F4
Candidate Homo sapiens genes, from OCR of the figure and alias matching: EGFR, ERBB3, ERBB4, ERBB2, GRM1, AKT2, AKT3, AKT1, MTOR, RPS6KB1, RPS6KB2

Caption: ErbB-dependent regulation of mGluRI. Diagram illustrating cellular mechanisms underlying ErbB-dependent regulation of mGluR1 showing that ErbB stimulation, by PI3K-Akt-mTOR pathway, induces mGluR1 synthesis and their trafficking to membrane, thus enhancing mGluR1 functions, whereas ErbB inhibition causes mGluR1 endocytosis, thus impairing mGluR1 activity. Pharmacological ErbB modulation hence can regulate different mGluRI-dependent effects, affecting neuronal depolarization, excitability, glutamatergic synaptic plasticity, learning and memory processes, as object recognition memory, and modulating in vivo activation of dopaminergic nigrostriatal pathway.
